DKFZP686O088: pathway-derived functional interactions
Reactome functional interaction network. Organism: Homo sapiens.

DKFZP686O088 inhibits (-) [inhibition] NOS1.
DKFZP686O088 is functionally linked, without direction, to [same complex, shared input] KNG1.